Organism: Escherichia coli O6:H1 (strain CFT073 / ATCC 700928 / UPEC)

Sub-pathway: dTMP from thymine
Step 1 of 2: Thymidine phosphorylase, gene deoA (c5466), UniProt Q8FA52, EC 2.4.2.4
  thymidine + phosphate = 2-deoxy-alpha-D-ribose 1-phosphate + thymine [RHEA:16037]
  Evidence for the pathway: by sequence model

Pathway: dTMP biosynthesis via salvage pathway (pyrimidine metabolism) in Escherichia coli O6:H1 (strain CFT073 / ATCC 700928 / UPEC).
